Haiman2020 Functional enzyme states in the E.coli glycolytic proteome metabolic model (BioModels MODEL2012150003): FBA2 enzyme module reactions
Organism: Escherichia coli
4 reactions and 1 gene.

reaction | equation | compartment | EC | gene rule | PMID
FBA21 | E_FBA2 + D-Fructose-1-6-bisphosphate ⇌ E_FBA2_c_fdp | cytosol | - | b2097 | -
FBA23 | E_FBA2_c_fdp ⇌ E_FBA2_c_dhap_g3p | cytosol | - | b2097 | -
FBA24 | E_FBA2_c_dhap_g3p ⇌ E_FBA2_c_dhap + Glyceraldehyde 3-phosphate | cytosol | - | b2097 | -
FBA22 | E_FBA2_c_dhap ⇌ Dihydroxyacetone-phosphate + E_FBA2 | cytosol | - | b2097 | -